ZC3H13: innate immunity interactions
Curated in InnateDB. Organism: Homo sapiens.

SUZ12 interacts with ZC3H13 (physical association). anti bait coimmunoprecipitation, epithelial cell, prostate gland, PMID 24457600; affinity chromatography technology, PMID 24457600
ZNF645 interacts with ZC3H13 (physical association). anti tag coimmunoprecipitation, epithelial cell, embryonic kidney cell line, PMID 26186194